EC 5.6.1.7: chaperonin ATPase (part 1 of 2)

Reaction catalysed:
- ATP + H2O + an unfolded polypeptide = ADP + phosphate + a folded polypeptide
Other names: chaperonin
Comments:
- Multisubunit proteins with 2x7 (Type I, in most cells) or 2x8 (Type II, in Archaea) ATP-binding sites involved in maintaining an unfolded polypeptide structure before folding or entry into mitochondria and chloroplasts.
- Molecular masses of subunits ranges from 10-90 kDa.
- They are a subclass of molecular chaperones that are related to EC 5.6.1.5.
- Formerly EC 3.6.4.9.
Class: Isomerases (EC 5.-.-.-) > Isomerases altering macromolecular conformation (EC 5.6.-.-) > Enzymes altering polypeptide conformation or assembly (EC 5.6.1.-)
Cofactors recorded on its proteins: K(+) (1)

Swiss-Prot proteins (1097 in 913 organisms):
- Acaryochloris marina (strain MBIC 11017): groEL1 (B0CFQ6), groEL2 (B0CEZ1), groEL3 (A8ZNW7)
- Acetivibrio thermocellus (strain ATCC 27405 / DSM 1237 / JCM 9322 / NBRC 103400 / NCIMB 10682 / NRRL B-4536 / VPI 7372) (Clostridium thermocellum): groEL (P48212)
- Acetobacter pasteurianus (strain NBRC 105184 / IFO 3283-01): groEL (Q8GBD2)
- Acholeplasma laidlawii (strain PG-8A): groEL (A9NHL6)
- Acidiphilium cryptum (strain JF-5): groEL (A5G1G2)
- Acidithiobacillus ferrooxidans (Thiobacillus ferrooxidans): groEL (P29134)
- Acidithiobacillus ferrooxidans (strain ATCC 23270 / DSM 14882 / CIP 104768 / NCIMB 8455) (Ferrobacillus ferrooxidans (strain ATCC 23270)): groEL (B7J561)
- Acidithiobacillus ferrooxidans (strain ATCC 53993 / BNL-5-31) (Leptospirillum ferrooxidans (ATCC 53993)): groEL (B5EN19)
- Acidothermus cellulolyticus (strain ATCC 43068 / DSM 8971 / 11B): groEL1 (A0LR17), groEL2 (A0LRS7)
- Acidovorax ebreus (strain TPSY) (Diaphorobacter sp. (strain TPSY)): groEL (B9MDC5)
- Acidovorax sp. (strain JS42): groEL (A1W3W8)
- Acinetobacter baumannii (strain AB0057): groEL (B7I618)
- Acinetobacter baumannii (strain AB307-0294): groEL (B7GY36)
- Acinetobacter baumannii (strain ACICU): groEL (B2HXB6)
- Acinetobacter baumannii (strain ATCC 17978 / DSM 105126 / CIP 53.77 / LMG 1025 / NCDC KC755 / 5377): groEL (A3M836)
- Acinetobacter baumannii (strain AYE): groEL (B0VDR6)
- Acinetobacter baumannii (strain SDF): groEL (B0VSP5)
- Acinetobacter baylyi (strain ATCC 33305 / BD413 / ADP1): groEL (Q6F8P6)
- Acinetobacter calcoaceticus: groEL (P81874)
- Actinobacillus pleuropneumoniae (Haemophilus pleuropneumoniae): groEL (P94166)
- Actinobacillus pleuropneumoniae serotype 3 (strain JL03): groEL (B0BPV1)
- Actinobacillus pleuropneumoniae serotype 5b (strain L20): groEL (A3N120)
- Actinobacillus pleuropneumoniae serotype 7 (strain AP76): groEL (B3H1P4)
- Actinobacillus succinogenes (strain ATCC 55618 / DSM 22257 / CCUG 43843 / 130Z): groEL (A6VM38)
- Aeromonas hydrophila subsp. hydrophila (strain ATCC 7966 / DSM 30187 / BCRC 13018 / CCUG 14551 / JCM 1027 / KCTC 2358 / NCIMB 9240 / NCTC 8049): groEL (A0KGL1)
- Aeromonas salmonicida: groEL (O68309)
- Aeromonas salmonicida (strain A449): groEL (A4SR80)
- Aeropyrum pernix (strain ATCC 700893 / DSM 11879 / JCM 9820 / NBRC 100138 / K1): thsA (Q9YDK6), thsB (Q9YA66)
- Agathobacter rectalis (strain ATCC 33656 / DSM 3377 / JCM 17463 / KCTC 5835 / VPI 0990) (Eubacterium rectale): groEL (C4ZD46)
- Aggregatibacter actinomycetemcomitans (Actinobacillus actinomycetemcomitans) (Haemophilus actinomycetemcomitans): groEL (P46398)
- Agrobacterium fabrum (strain C58 / ATCC 33970) (Agrobacterium tumefaciens (strain C58)): groEL (P30779)
- Akkermansia muciniphila (strain ATCC BAA-835 / DSM 22959 / JCM 33894 / BCRC 81048 / CCUG 64013 / CIP 107961 / Muc): groEL (B2UKV8)
- Albidiferax ferrireducens (strain ATCC BAA-621 / DSM 15236 / T118) (Rhodoferax ferrireducens): groEL1 (Q21ZD1), groEL2 (Q21U33)
- Alcanivorax borkumensis (strain ATCC 700651 / DSM 11573 / NCIMB 13689 / SK2): groEL (Q0VRW6)
- Aliarcobacter butzleri (strain RM4018) (Arcobacter butzleri): groEL (A8ERY3)
- Aliivibrio fischeri (strain ATCC 700601 / ES114) (Vibrio fischeri): groEL (Q5E8E6)
- Aliivibrio fischeri (strain MJ11) (Vibrio fischeri): groEL (B5FFY0)
- Alkalilimnicola ehrlichii (strain ATCC BAA-1101 / DSM 17681 / MLHE-1): groEL (Q0ACQ9)
- Alkaliphilus metalliredigens (strain QYMF): groEL (A6TLJ1)
- Alkaliphilus oremlandii (strain OhILAs) (Clostridium oremlandii (strain OhILAs)): groEL (A8MJJ7)
- Allochromatium vinosum (Chromatium vinosum): groEL (P31293)
- Alteromonas mediterranea (strain DSM 17117 / CIP 110805 / LMG 28347 / Deep ecotype): groEL (B4S112)
- Amoebophilus asiaticus (strain 5a2): groEL (B3ER92)
- Anabaena sp. (strain L31): groEL1 (Q9AMJ8), groEL2 (Q7WVY0)
- Anaeromyxobacter dehalogenans (strain 2CP-C): groEL1 (Q2IKI2), groEL2 (Q2IFK0)
- Anaeromyxobacter sp. (strain Fw109-5): groEL1 (A7HAD3), groEL2 (A7HGP8)
- Anaplasma marginale (strain Florida): groEL (B9KJ98)
- Anaplasma marginale (strain St. Maries): groEL (Q5PA30)
- Anaplasma phagocytophilum (Ehrlichia phagocytophila): groEL (O34191)
- Anaplasma phagocytophilum (strain HZ): groEL (Q2GL94)
- Anoxybacillus flavithermus (strain DSM 21510 / WK1): groEL (B7GFR6)
- Aquifex aeolicus (strain VF5): groEL (O67943)
- Archaeoglobus fulgidus (strain ATCC 49558 / DSM 4304 / JCM 9628 / NBRC 100126 / VC-16): thsA (P0DXY5), thsB (P0DXY6)
- Aromatoleum aromaticum (strain DSM 19018 / LMG 30748 / EbN1) (Azoarcus sp. (strain EbN1)): groEL (Q5P7G2)
- Arthrobacter sp. (strain FB24): groEL1 (A0JT07), groEL2 (A0JYZ5)
- Aster yellows witches'-broom phytoplasma (strain AYWB): groEL (Q2NIM6)
- Azoarcus olearius: groEL1 (A1K436), groEL2 (A1K828)
- Azobacteroides pseudotrichonymphae genomovar. CFP2: groEL (B6YQT0)
- Azorhizobium caulinodans (strain ATCC 43989 / DSM 5975 / JCM 20966 / LMG 6465 / NBRC 14845 / NCIMB 13405 / ORS 571): groEL1 (A8ILV4), groEL2 (A8I5R5)
- Azotobacter vinelandii: groEL (Q8GBB4)
- Bacillus anthracis: groEL (Q81VE1)
- Bacillus anthracis (strain A0248): groEL (C3PAV1)
- Bacillus anthracis (strain CDC 684 / NRRL 3495): groEL (C3L507)
- Bacillus cereus: groEL (Q4MPR6)
- Bacillus cereus (strain 03BB102): groEL (C1EUB1)
- Bacillus cereus (strain AH187): groEL (B7HS05)
- Bacillus cereus (strain AH820): groEL (B7JM60)
- Bacillus cereus (strain ATCC 10987 / NRS 248): groEL (Q73ER9)
- Bacillus cereus (strain ATCC 14579 / DSM 31 / CCUG 7414 / JCM 2152 / NBRC 15305 / NCIMB 9373 / NCTC 2599 / NRRL B-3711): groEL (Q814B0)
- Bacillus cereus (strain B4264): groEL (B7H4Q7)
- Bacillus cereus (strain G9842): groEL (B7IUT0)
- Bacillus cereus (strain Q1): groEL (B9J1H2)
- Bacillus cereus (strain ZK / E33L): groEL (Q63GV7)
- Bacillus cytotoxicus (strain DSM 22905 / CIP 110041 / 391-98 / NVH 391-98): groEL (A7GKG0)
- Bacillus licheniformis (strain ATCC 14580 / DSM 13 / JCM 2505 / CCUG 7422 / NBRC 12200 / NCIMB 9375 / NCTC 10341 / NRRL NRS-1264 / Gibson 46): groEL (Q65MZ8)
- Bacillus mycoides (strain KBAB4) (Bacillus weihenstephanensis): groEL (A9VQG8)
- Bacillus pumilus (strain SAFR-032): groEL (A8FAG3)
- Bacillus sp. (strain PS3): groEL (P26209)
- Bacillus subtilis (strain 168): groEL (P28598)
- Bacillus thuringiensis (strain Al Hakam): groEL (A0R8W4)
- Bacillus thuringiensis subsp. konkukian (strain 97-27): groEL (Q6HPC7)
- Bacillus velezensis (strain DSM 23117 / BGSC 10A6 / LMG 26770 / FZB42) (Bacillus amyloliquefaciens subsp. plantarum): groEL (A7Z207)
- Bacteroides fragilis (strain ATCC 25285 / DSM 2151 / CCUG 4856 / JCM 11019 / LMG 10263 / NCTC 9343 / Onslow / VPI 2553 / EN-2): groEL (Q5LAF6)
- Bacteroides fragilis (strain YCH46): groEL (Q64QU2)
- Bacteroides thetaiotaomicron (strain ATCC 29148 / DSM 2079 / JCM 5827 / CCUG 10774 / NCTC 10582 / VPI-5482 / E50): groEL (Q8A6P8)
- Bartonella bacilliformis: groEL (P35635)
- Bartonella bacilliformis (strain ATCC 35685 / KC583 / Herrer 020/F12,63): groEL (A1UTX7)
- Bartonella henselae (strain ATCC 49882 / DSM 28221 / CCUG 30454 / Houston 1) (Rochalimaea henselae): groEL (O33963)
- Bartonella quintana (strain Toulouse) (Rochalimaea quintana): groEL (O33964)
- Bartonella tribocorum (strain DSM 28219 / CCUG 45778 / CIP 105476 / IBS 506): groEL (A9IY10)
- Baumannia cicadellinicola subsp. Homalodisca coagulata: groEL (Q1LSP5)
- Bdellovibrio bacteriovorus (strain ATCC 15356 / DSM 50701 / NCIMB 9529 / HD100): groEL (Q6MRI1)
- Beijerinckia indica subsp. indica (strain ATCC 9039 / DSM 1715 / NCIMB 8712): groEL (B2ICU4)
- Beutenbergia cavernae (strain ATCC BAA-8 / DSM 12333 / CCUG 43141 / JCM 11478 / NBRC 16432 / NCIMB 13614 / HKI 0122): groEL (C5BZB0)
- Bifidobacterium adolescentis (strain ATCC 15703 / DSM 20083 / NCTC 11814 / E194a): groEL (Q9REU4)
- Bifidobacterium animalis subsp. lactis (strain AD011): groEL (B8DTZ2)
- Bifidobacterium animalis subsp. lactis (strain DSM 10140 / CCUG 37979 / JCM 10602 / LMG 18314 / NRRL B-41405 / UR1): groEL (Q93M78)
- Bifidobacterium longum (strain DJO10A): groEL (B3DPK4)
- Bifidobacterium longum (strain NCC 2705): groEL (Q8G879)
- Bifidobacterium longum subsp. infantis (strain ATCC 15697 / DSM 20088 / JCM 1222 / NCTC 11817 / S12): groEL (B7GPR8)
- Blochmanniella floridana: groEL (Q7U348)
- Blochmanniella pennsylvanica (strain BPEN): groEL (Q493W7)
- Bordetella avium (strain 197N): groEL (Q2KXZ3)
- Bordetella bronchiseptica (strain ATCC BAA-588 / NCTC 13252 / RB50) (Alcaligenes bronchisepticus): groEL (Q7WNS4)
- Bordetella parapertussis (strain 12822 / ATCC BAA-587 / NCTC 13253): groEL (Q7W134)
- Bordetella pertussis (strain Tohama I / ATCC BAA-589 / NCTC 13251): groEL (P48210)
- Bordetella petrii (strain ATCC BAA-461 / DSM 12804 / CCUG 43448 / CIP 107267 / Se-1111R): groEL (A9I685)
- Borrelia duttonii (strain Ly): groEL (B5RMJ5)
- Borrelia garinii subsp. bavariensis (strain ATCC BAA-2496 / DSM 23469 / PBi) (Borreliella bavariensis): groEL (Q660M1)
- Borrelia recurrentis (strain A1): groEL (B5RPZ1)
- Borrelia turicatae (strain 91E135): groEL (A1R074)
- Borreliella afzelii (strain PKo) (Borrelia afzelii): groEL (Q0SMK4)
- Borreliella burgdorferi (strain ATCC 35210 / DSM 4680 / CIP 102532 / B31) (Borrelia burgdorferi): groEL (P0C923)
- Borreliella burgdorferi (strain ZS7) (Borrelia burgdorferi): groEL (B7J2K5)
- Bos taurus (Bovine): HSPD1 (P31081)
- Bradyrhizobium diazoefficiens (strain JCM 10833 / BCRC 13528 / IAM 13628 / NBRC 14792 / USDA 110): groEL1 (P77829), groEL2 (P35861), groEL3 (P35862), groEL4 (Q89P00), groEL5 (Q89LB1), groEL6 (Q89IK8), groEL7 (Q89DA6)
- Bradyrhizobium sp. (strain BTAi1 / ATCC BAA-1182): groEL1 (A5ECI7), groEL2 (A5EET6), groEL3 (A5EG60), groEL4 (A5EM76)
- Bradyrhizobium sp. (strain ORS 278): groEL1 (A4YRI5), groEL2 (A4YS25), groEL3 (A4Z0U1)
- Brevibacillus choshinensis: groEL (Q8RU00)
- Brucella abortus (strain 2308): groEL (Q2YIJ3)
- Brucella abortus (strain S19): groEL (B2SCZ4)
- Brucella abortus biovar 1 (strain 9-941): groEL (P0CB35)
- Brucella anthropi (strain ATCC 49188 / DSM 6882 / CCUG 24695 / JCM 21032 / LMG 3331 / NBRC 15819 / NCTC 12168 / Alc 37) (Ochrobactrum anthropi): groEL (A6X3D0)
- Brucella canis (strain ATCC 23365 / NCTC 10854 / RM-666): groEL (A9MDV1)
- Brucella melitensis biotype 1 (strain ATCC 23456 / CCUG 17765 / NCTC 10094 / 16M): groEL (Q8YB53)
- Brucella melitensis biotype 2 (strain ATCC 23457): groEL (C0RKD5)
- Brucella ovis (strain ATCC 25840 / 63/290 / NCTC 10512): groEL (A5VTU1)
- Brucella suis (strain ATCC 23445 / NCTC 10510): groEL (A9WXQ0)
- Brucella suis biovar 1 (strain 1330): groEL (Q8FX87)
- Buchnera aphidicola subsp. Acyrthosiphon pisum (strain 5A): groEL (B8D8I2)
- Buchnera aphidicola subsp. Acyrthosiphon pisum (strain APS) (Acyrthosiphon pisum symbiotic bacterium): groEL (P25750)
- Buchnera aphidicola subsp. Acyrthosiphon pisum (strain Tuc7): groEL (B8D6T6)
- Buchnera aphidicola subsp. Baizongia pistaciae (strain Bp): groEL (P59526)
- Buchnera aphidicola subsp. Chaetophorus leucomelas: groEL (Q8KIX0)
- Buchnera aphidicola subsp. Cinara cedri (strain Cc): groEL (Q058F3)
- Buchnera aphidicola subsp. Myzus persicae (Myzus persicae primary endosymbiont): groEL (O51832)
- Buchnera aphidicola subsp. Pterocomma populeum: groEL (Q8KIX4)
- Buchnera aphidicola subsp. Rhopalosiphum maidis: groEL (Q93N35)
- Buchnera aphidicola subsp. Rhopalosiphum padi: groEL (Q93N34)
- Buchnera aphidicola subsp. Schizaphis graminum (strain Sg): groEL (Q59177)
- Buchnera aphidicola subsp. Tetraneura caerulescens: groEL (Q8KIX3)
- Buchnera aphidicola subsp. Thelaxes suberi: groEL (Q8KIX2)
- Buchnera aphidicola subsp. Tuberolachnus salignus: groEL (Q8KIX1)
- Burkholderia ambifaria (strain ATCC BAA-244 / DSM 16087 / CCUG 44356 / LMG 19182 / AMMD) (Burkholderia cepacia (strain AMMD)): groEL1 (Q0BHT1), groEL2 (Q0B4V5), groEL3 (Q0B1N7)
- Burkholderia cenocepacia (strain HI2424): groEL1 (A0K536), groEL2 (A0AXY5), groEL3 (A0KCS0)
- Burkholderia cepacia (Pseudomonas cepacia): groEL (Q9ZFE0)
- Burkholderia lata (strain ATCC 17760 / DSM 23089 / LMG 22485 / NCIMB 9086 / R18194 / 383): groEL1 (Q391Y9), groEL2 (Q39J12)
- Burkholderia mallei (strain ATCC 23344): groEL (Q62I82)
- Burkholderia mallei (strain NCTC 10229): groEL (A2S9S5)
- Burkholderia mallei (strain NCTC 10247): groEL (A3MMB4)
- Burkholderia mallei (strain SAVP1): groEL (A1V1Z9)
- Burkholderia orbicola (strain AU 1054): groEL1 (Q1BYL5), groEL2 (Q1BV70)
- Burkholderia pseudomallei (strain 1106a): groEL1 (A3NYH0), groEL2 (A3P2X2)
- Burkholderia pseudomallei (strain 1710b): groEL1 (Q3JPF6), groEL2 (Q3JGX2)
- Burkholderia pseudomallei (strain 668): groEL1 (A3NCQ8), groEL2 (A3NHB6)
- Burkholderia pseudomallei (strain K96243): groEL1 (Q9F712), groEL2 (Q63N20)
- Burkholderia thailandensis: groEL (P58723)
- Burkholderia thailandensis (strain ATCC 700388 / DSM 13276 / CCUG 48851 / CIP 106301 / E264): groEL1 (Q2SYJ5), groEL2 (Q2T3W7)
- Burkholderia vietnamiensis: groEL (Q9ZFD8)
- Burkholderia vietnamiensis (strain G4 / LMG 22486) (Burkholderia cepacia (strain R1808)): groEL1 (A4JC03), groEL2 (A4JPD1)
- Caldanaerobacter subterraneus subsp. tengcongensis (strain DSM 15242 / JCM 11007 / NBRC 100824 / MB4) (Thermoanaerobacter tengcongensis): groEL (Q8R5T7)
- Caldicellulosiruptor bescii (strain ATCC BAA-1888 / DSM 6725 / KCTC 15123 / Z-1320) (Anaerocellum thermophilum): groEL (B9MLY9)
- Caldicellulosiruptor saccharolyticus (strain ATCC 43494 / DSM 8903 / Tp8T 6331): groEL (A4XJ09)
- Campylobacter concisus (strain 13826): groEL (A7ZCV2)
- Campylobacter curvus (strain 525.92): groEL (A7GZ43)
- Campylobacter fetus subsp. fetus (strain 82-40): groEL (A0RNU3)
- Campylobacter hominis (strain ATCC BAA-381 / DSM 21671 / CCUG 45161 / LMG 19568 / NCTC 13146 / CH001A): groEL (A7I0W5)
- Campylobacter jejuni (strain RM1221): groEL (Q5HTP2)
- Campylobacter jejuni subsp. doylei (strain ATCC BAA-1458 / RM4099 / 269.97): groEL (A7H2F8)
- Campylobacter jejuni subsp. jejuni serotype O:2 (strain ATCC 700819 / NCTC 11168): groEL (O69289)
- Campylobacter jejuni subsp. jejuni serotype O:23/36 (strain 81-176): groEL (A1W0K4)
- Campylobacter jejuni subsp. jejuni serotype O:6 (strain 81116 / NCTC 11828): groEL (A8FMS6)
- Campylobacter lari (strain RM2100 / D67 / ATCC BAA-1060): groEL (B9KCR7)
- Campylobacter rectus (Wolinella recta): groEL (Q93GW2)
- Canis lupus familiaris (Dog) (Canis familiaris): HSPD1 (P49818)
- Carboxydothermus hydrogenoformans (strain ATCC BAA-161 / DSM 6008 / Z-2901): groEL (Q3ADX3)
- Carsonella ruddii (strain PV): groEL (Q05FT9)
- Caulobacter sp. (strain K31): groEL (B0SXR2)
- Caulobacter vibrioides (strain ATCC 19089 / CIP 103742 / CB 15) (Caulobacter crescentus): groEL (P0CAT9)
- Caulobacter vibrioides (strain NA1000 / CB15N) (Caulobacter crescentus): groEL (B8H163)
- Cellvibrio japonicus (strain Ueda107) (Pseudomonas fluorescens subsp. cellulosa): groEL (B3PLM6)
- Cereibacter sphaeroides (Rhodobacter sphaeroides): groEL1 (P20110), groEL2 (P95647)
- Cereibacter sphaeroides (strain ATCC 17023 / DSM 158 / JCM 6121 / CCUG 31486 / LMG 2827 / NBRC 12203 / NCIMB 8253 / ATH 2.4.1.) (Rhodobacter sphaeroides): groEL1 (Q3J419), groEL2 (Q3IW60)
- Cereibacter sphaeroides (strain ATCC 17025 / ATH 2.4.3) (Rhodobacter sphaeroides): groEL (A4WUL5)
- Cereibacter sphaeroides (strain ATCC 17029 / ATH 2.4.9) (Rhodobacter sphaeroides): groEL (A3PID0)
- Chelativorans sp. (strain BNC1): groEL1 (Q11LG4), groEL2 (Q11DQ8)
- Chlamydia caviae (strain ATCC VR-813 / DSM 19441 / 03DC25 / GPIC) (Chlamydophila caviae): groEL1 (P15599), groEL2 (P59698)
- Chlamydia felis (strain Fe/C-56) (Chlamydophila felis): groEL (Q255A1)
- Chlamydia muridarum (strain MoPn / Nigg): groEL (Q59322)
- Chlamydia pneumoniae (Chlamydophila pneumoniae): groEL1 (P31681), groEL2 (Q9Z7C9)
- Chlamydia trachomatis serovar A (strain ATCC VR-571B / DSM 19440 / HAR-13): groEL (Q3KMQ9)
- Chlamydia trachomatis serovar D (strain ATCC VR-885 / DSM 19411 / UW-3/Cx): groEL (P0C0Z7)
- Chlamydia trachomatis serovar L2 (strain ATCC VR-902B / DSM 19102 / 434/Bu): groEL (B0B9L8)
- Chlamydia trachomatis serovar L2b (strain UCH-1/proctitis): groEL (B0BB97)
- Chlorobaculum parvum (strain DSM 263 / NCIMB 8327) (Chlorobium vibrioforme subsp. thiosulfatophilum): groEL (B3QPB5)
- Chlorobaculum tepidum (strain ATCC 49652 / DSM 12025 / NBRC 103806 / TLS) (Chlorobium tepidum): groEL (Q8KF02)
- Chlorobium chlorochromatii (strain CaD3): groEL (Q3AR09)
- Chlorobium limicola (strain DSM 245 / NBRC 103803 / 6330): groEL (B3EGF4)
- Chlorobium luteolum (strain DSM 273 / BCRC 81028 / 2530) (Pelodictyon luteolum): groEL (Q3B5F5)
- Chlorobium phaeobacteroides (strain BS1): groEL (B3ENV7)
- Chlorobium phaeobacteroides (strain DSM 266 / SMG 266 / 2430): groEL (A1BHS5)
- Chlorobium phaeovibrioides (strain DSM 265 / 1930) (Prosthecochloris vibrioformis (strain DSM 265)): groEL (A4SDP9)
- Chloroflexus aurantiacus (strain ATCC 29366 / DSM 635 / J-10-fl): groEL1 (A9WJN7), groEL2 (A9WFA3)
- Chloroherpeton thalassium (strain ATCC 35110 / GB-78): groEL (B3QSM9)
- Christiangramia forsetii (strain DSM 17595 / CGMCC 1.15422 / KT0803) (Gramella forsetii): groEL (A0M7D9)
- Chromobacterium violaceum (strain ATCC 12472 / DSM 30191 / JCM 1249 / CCUG 213 / NBRC 12614 / NCIMB 9131 / NCTC 9757 / MK): groEL1 (Q7NT31), groEL2 (Q7NQX1)
- Chromohalobacter israelensis (strain ATCC BAA-138 / DSM 3043 / CIP 106854 / NCIMB 13768 / 1H11) (Chromohalobacter salexigens): groEL (Q1QVJ7)
- Citrifermentans bemidjiense (strain ATCC BAA-1014 / DSM 16622 / JCM 12645 / Bem) (Geobacter bemidjiensis): groEL (B5E9Y2)
- Citrobacter koseri (strain ATCC BAA-895 / CDC 4225-83 / SGSC4696): groEL (A8AMQ6)
- Clavibacter michiganensis subsp. michiganensis (strain NCPPB 382): groEL (A5CTX3)
- Clavibacter sepedonicus (Clavibacter michiganensis subsp. sepedonicus): groEL (B0RAY1)
- Clostridioides difficile (Peptoclostridium difficile): groEL (Q9KKF0)
- Clostridioides difficile (strain 630) (Peptoclostridium difficile): groEL (Q18CT5)
- Clostridium acetobutylicum (strain ATCC 824 / DSM 792 / JCM 1419 / IAM 19013 / LMG 5710 / NBRC 13948 / NRRL B-527 / VKM B-1787 / 2291 / W): groEL (P30717)
- Clostridium beijerinckii (strain ATCC 51743 / NCIMB 8052) (Clostridium acetobutylicum): groEL (A6LQ87)
- Clostridium botulinum: groEL (Q8KJ24)
- Clostridium botulinum (strain 657 / Type Ba4): groEL (C3KUC8)
- Clostridium botulinum (strain ATCC 19397 / Type A): groEL (A7FYP3)
- Clostridium botulinum (strain Alaska E43 / Type E3): groEL (B2UZ02)
- Clostridium botulinum (strain Eklund 17B / Type B): groEL (B2TIX0)
- Clostridium botulinum (strain Hall / ATCC 3502 / NCTC 13319 / Type A): groEL (A5I723)
- Clostridium botulinum (strain Kyoto / Type A2): groEL (C1FLV5)
- Clostridium botulinum (strain Langeland / NCTC 10281 / Type F): groEL (A7GIN3)
- Clostridium botulinum (strain Loch Maree / Type A3): groEL (B1L1K0)
- Clostridium botulinum (strain Okra / Type B1): groEL (B1IFD4)
- Clostridium kluyveri (strain ATCC 8527 / DSM 555 / NBRC 12016 / NCIMB 10680 / K1): groEL (A5N5D7)
- Clostridium kluyveri (strain NBRC 12016): groEL (B9DYY5)
- Clostridium novyi (strain NT): groEL (A0Q2T1)
- Clostridium pasteurianum: groEL (P81339)
- Clostridium perfringens (strain 13 / Type A): groEL (P26821)
- Clostridium perfringens (strain ATCC 13124 / DSM 756 / JCM 1290 / NCIMB 6125 / NCTC 8237 / Type A): groEL (Q0TN27)
- Clostridium tetani (strain Massachusetts / E88): groEL (Q891G4)
- Colwellia maris: groEL (Q93GT8)
- Colwellia psychrerythraea (strain 34H / ATCC BAA-681) (Vibrio psychroerythus): groEL (Q487Q9)
- Coprothermobacter proteolyticus (strain ATCC 35245 / DSM 5265 / OCM 4 / BT): groEL (B5Y894)
- Corynebacterium diphtheriae (strain ATCC 700971 / NCTC 13129 / Biotype gravis): groEL1 (Q6NJ37), groEL2 (Q6NF74)
- Corynebacterium efficiens (strain DSM 44549 / YS-314 / AJ 12310 / JCM 11189 / NBRC 100395): groEL1 (Q8CY27), groEL2 (Q8CY22)
- Corynebacterium glutamicum (strain ATCC 13032 / DSM 20300 / JCM 1318 / BCRC 11384 / CCUG 27702 / LMG 3730 / NBRC 12168 / NCIMB 10025 / NRRL B-2784 / 534): groEL1 (Q8NSS0), groEL2 (Q8NM64)
- Corynebacterium glutamicum (strain R): groEL1 (A4QBU0), groEL2 (A4QHB7)
- Corynebacterium jeikeium (strain K411): groEL1 (Q4JXN8), groEL2 (Q4JTF2)
- Coxiella burnetii (strain CbuG_Q212) (Coxiella burnetii (strain Q212)): groEL (B6J2I0)
- Coxiella burnetii (strain CbuK_Q154) (Coxiella burnetii (strain Q154)): groEL (B6J4T4)
- Coxiella burnetii (strain Dugway 5J108-111): groEL (A9KC15)
- Coxiella burnetii (strain RSA 331 / Henzerling II): groEL (A9NA82)
- Coxiella burnetii (strain RSA 493 / Nine Mile phase I): groEL (P19421)
- Cricetulus griseus (Chinese hamster) (Cricetulus barabensis griseus): HSPD1 (P18687)
- Cronobacter sakazakii (strain ATCC BAA-894) (Enterobacter sakazakii): groEL (A7MMC0)
- Cupriavidus metallidurans (strain ATCC 43123 / DSM 2839 / NBRC 102507 / CH34) (Ralstonia metallidurans): groEL (Q1LQS4)
- Cupriavidus necator (strain ATCC 17699 / DSM 428 / KCTC 22496 / NCIMB 10442 / H16 / Stanier 337) (Ralstonia eutropha): groEL (Q0KDR7)
- Cupriavidus pinatubonensis (strain JMP 134 / LMG 1197) (Cupriavidus necator (strain JMP 134)): groEL (Q46XW6)
- Cupriavidus taiwanensis (strain DSM 17343 / BCRC 17206 / CCUG 44338 / CIP 107171 / LMG 19424 / R1) (Ralstonia taiwanensis (strain LMG 19424)): groEL (B3R2Y3)
- Cutibacterium acnes (Propionibacterium acnes): groEL (P0CY96)
- Cutibacterium acnes (strain DSM 16379 / KPA171202) (Propionibacterium acnes): groEL1 (P0CY97), groEL2 (Q6A6W2)
- Cyanidioschyzon merolae (strain NIES-3377 / 10D) (Unicellular red alga): groEL (Q85G22)
- Cyanidium caldarium (Red alga): groEL (Q9TLZ1)
- Cyanophora paradoxa: groEL1 (Q37757)
- Cytophaga hutchinsonii (strain ATCC 33406 / DSM 1761 / CIP 103989 / NBRC 15051 / NCIMB 9469 / D465): groEL (Q11U19)
- Dechloromonas aromatica (strain RCB): groEL (Q47IZ8)
- Dehalococcoides mccartyi (strain ATCC BAA-2100 / JCM 16839 / KCTC 5957 / BAV1): groEL (A5FPR4)
- Dehalococcoides mccartyi (strain ATCC BAA-2266 / KCTC 15142 / 195) (Dehalococcoides ethenogenes (strain 195)): groEL (Q3Z6L3)
- Dehalococcoides mccartyi (strain CBDB1): groEL (Q3ZYW8)
- Deinococcus deserti (strain DSM 17065 / CIP 109153 / LMG 22923 / VCD115): groEL (C1CZP1)
- Deinococcus geothermalis (strain DSM 11300 / CIP 105573 / AG-3a): groEL (Q1IW59)
- Deinococcus radiodurans (strain ATCC 13939 / DSM 20539 / JCM 16871 / CCUG 27074 / LMG 4051 / NBRC 15346 / NCIMB 9279 / VKM B-1422 / R1): groEL (Q9RWQ9)
- Delftia acidovorans (Pseudomonas acidovorans) (Comamonas acidovorans): groEL (Q9R5K5)
- Delftia acidovorans (strain DSM 14801 / SPH-1): groEL (A9BXL3)
- Desulfatibacillum aliphaticivorans: groEL (B8FM86)
- Desulfitobacterium hafniense (strain DSM 10664 / DCB-2): groEL (B8FNT7)
- Desulfitobacterium hafniense (strain Y51): groEL (Q24QE3)
- Desulforamulus reducens (strain ATCC BAA-1160 / DSM 100696 / MI-1) (Desulfotomaculum reducens): groEL (A4J8H4)
- Desulforudis audaxviator (strain MP104C): groEL (B1I661)
- Desulfosudis oleivorans (strain DSM 6200 / JCM 39069 / Hxd3) (Desulfococcus oleovorans): groEL (A8ZU48)
- Desulfotalea psychrophila (strain LSv54 / DSM 12343): groEL (Q6ARV6)
- Desulfovibrio desulfuricans (strain ATCC 27774 / DSM 6949 / MB): groEL (B8J123)
- Desulfurococcus mucosus (strain ATCC 35584 / DSM 2162 / JCM 9187 / O7/1): thsB (Q9V2T3)
- Desulfurococcus sp. (strain SY): ths (Q53546)
- Dichelobacter nodosus (strain VCS1703A): groEL (A5EX17)
- Dictyoglomus thermophilum (strain ATCC 35947 / DSM 3960 / H-6-12): groEL (B5YDR9)
- Dictyoglomus turgidum (strain DSM 6724 / Z-1310): groEL (B8E1A9)
- Dinoroseobacter shibae (strain DSM 16493 / NCIMB 14021 / DFL 12): groEL (A8LJP9)
- Ectopseudomonas mendocina (strain ymp) (Pseudomonas mendocina): groEL (A4XYM0)
- Edwardsiella ictaluri (strain 93-146): groEL (C5BDK5)
- Ehrlichia canis: groEL (O34194)
- Ehrlichia canis (strain Jake): groEL (Q3YRH4)
- Ehrlichia chaffeensis: groEL (P42382)
- Ehrlichia chaffeensis (strain ATCC CRL-10679 / Arkansas): groEL (Q2GH98)
- Ehrlichia ruminantium (strain Gardel): groEL (Q5FFZ1)
- Ehrlichia ruminantium (strain Welgevonden): groEL (P48213)
- Ehrlichia sennetsu (Neorickettsia sennetsu): groEL (O32606)
- Ehrlichia sennetsu (strain ATCC VR-367 / Miyayama) (Neorickettsia sennetsu): groEL (Q2GDC6)
- Elusimicrobium minutum (strain Pei191): groEL (B2KD81)
- Emiliania huxleyi (Coccolithophore) (Pontosphaera huxleyi): groEL (Q4G3D5)
- Endomicrobium trichonymphae: groEL (B1GYR7)
- Enterobacter agglomerans (Erwinia herbicola) (Pantoea agglomerans): groEL (O66200)
- Enterobacter asburiae: groEL (O66190)
- Enterobacter sp. (strain 638): groEL (A4W5N8)
- Enterococcus faecalis (strain ATCC 700802 / V583): groEL (Q93EU6)
- Erwinia aphidicola: groEL (O66222)
- Erwinia tasmaniensis (strain DSM 17950 / CFBP 7177 / CIP 109463 / NCPPB 4357 / Et1/99): groEL (B2VL84)
- Erythrobacter litoralis (strain HTCC2594): groEL1 (Q2NBL8), groEL2 (Q2N5R9)
- Escherichia coli (strain 55989 / EAEC): groEL (B7LC02)
- Escherichia coli (strain ATCC 8739 / DSM 1576 / NBRC 3972 / NCIMB 8545 / WDCM 00012 / Crooks): groEL (B1ITQ5)
- Escherichia coli (strain K12 / DH10B): groEL (B1XDP7)
- Escherichia coli (strain K12 / MC4100 / BW2952): groEL (C5A1D5)
- Escherichia coli (strain K12): groEL (P0A6F5)
- Escherichia coli (strain SE11): groEL (B6I615)
- Escherichia coli (strain SMS-3-5 / SECEC): groEL (B1LQG4)
- Escherichia coli (strain UTI89 / UPEC): groEL (Q1R3B6)
- Escherichia coli O127:H6 (strain E2348/69 / EPEC): groEL (B7UPW3)
- Escherichia coli O139:H28 (strain E24377A / ETEC): groEL (A7ZV12)
- Escherichia coli O157:H7: groEL (P0A6F7)
- Escherichia coli O157:H7 (strain EC4115 / EHEC): groEL (B5Z2F2)
- Escherichia coli O17:K52:H18 (strain UMN026 / ExPEC): groEL (B7NG81)
- Escherichia coli O1:K1 / APEC: groEL1 (A1AJ51), groEL2 (Q19NJ4)
- Escherichia coli O45:K1 (strain S88 / ExPEC): groEL (B7MKU8)
- Escherichia coli O6:H1 (strain CFT073 / ATCC 700928 / UPEC): groEL (P0A6F6)
- Escherichia coli O6:K15:H31 (strain 536 / UPEC): groEL (Q0T9P8)
- Escherichia coli O7:K1 (strain IAI39 / ExPEC): groEL (B7NTK2)
- Escherichia coli O8 (strain IAI1): groEL (B7M8Q4)
- Escherichia coli O81 (strain ED1a): groEL (B7MSV9)
- Escherichia coli O9:H4 (strain HS): groEL (A8A7N9)
- Escherichia fergusonii (strain ATCC 35469 / DSM 13698 / CCUG 18766 / IAM 14443 / JCM 21226 / LMG 7866 / NBRC 102419 / NCTC 12128 / CDC 0568-73): groEL (B7LLS5)
- Exiguobacterium artemiae (strain DSM 17290 / CCUG 55495 / CIP 109462 / JCM 13490 / 255-15) (Exiguobacterium sibiricum): groEL (B1YEP6)
- Exiguobacterium sp. (strain ATCC BAA-1283 / AT1b): groEL (C4L1L2)
- Fervidobacterium nodosum (strain ATCC 35602 / DSM 5306 / Rt17-B1): groEL (A7HNA3)
- Finegoldia magna (strain ATCC 29328 / DSM 20472 / WAL 2508) (Peptostreptococcus magnus): groEL (B0S1R4)
- Flavobacterium johnsoniae (strain ATCC 17061 / DSM 2064 / JCM 8514 / BCRC 14874 / CCUG 350202 / NBRC 14942 / NCIMB 11054 / UW101) (Cytophaga johnsonae): groEL (A5FIV1)
- Flavobacterium psychrophilum (strain ATCC 49511 / DSM 21280 / CIP 103535 / JIP02/86): groEL (A6H125)
- Francisella philomiragia subsp. philomiragia (strain ATCC 25017 / CCUG 19701 / FSC 153 / O#319-036): groEL (B0TX65)
- Francisella tularensis subsp. holarctica (strain FTNF002-00 / FTA): groEL (A7NE88)
- Francisella tularensis subsp. holarctica (strain LVS): groEL (P94798)
- Francisella tularensis subsp. holarctica (strain OSU18): groEL (Q0BKF7)
- Francisella tularensis subsp. mediasiatica (strain FSC147): groEL (B2SFF8)
- Francisella tularensis subsp. novicida (strain ATCC 15482 / CCUG 33449 / U112): groEL (A0Q838)
- Francisella tularensis subsp. tularensis (strain FSC 198): groEL (Q14FU4)
- Francisella tularensis subsp. tularensis (strain SCHU S4 / Schu 4): groEL (Q5NEE1)
- Francisella tularensis subsp. tularensis (strain WY96-3418): groEL (A4IWC4)
- Frankia alni (strain DSM 45986 / CECT 9034 / ACN14a): groEL1 (Q0RRL9), groEL2 (Q0RQ25), groEL3 (Q0RBS5), groEL4 (Q0RB64)
- Frankia casuarinae (strain DSM 45818 / CECT 9043 / HFP020203 / CcI3): groEL1 (Q2JFC5), groEL2 (Q2JAZ7), groEL3 (Q2JA12), groEL4 (Q2J4P8)
- Fusobacterium nucleatum subsp. nucleatum (strain ATCC 25586 / DSM 15643 / BCRC 10681 / CIP 101130 / JCM 8532 / KCTC 2640 / LMG 13131 / VPI 4355): groEL (Q8R5X7)
- Fusobacterium nucleatum subsp. polymorphum (Fusobacterium polymorphum): groEL (Q8GJ00)
- Galdieria sulphuraria (Red alga): groEL (P28256)
- Gallus gallus (Chicken): HSPD1 (Q5ZL72)
- Gardnerella vaginalis: groEL (Q9KI57)
- Gemmatimonas aurantiaca (strain DSM 14586 / JCM 11422 / NBRC 100505 / T-27): groEL (C1A8L8)
- Geobacillus kaustophilus (strain HTA426): groEL (Q5L3E6)
- Geobacillus sp. (strain WCH70): groEL (C5D4F4)
- Geobacillus stearothermophilus (Bacillus stearothermophilus): groEL (Q07201)
- Geobacillus thermodenitrificans (strain NG80-2): groEL (A4IJV3)
- Geobacter metallireducens (strain ATCC 53774 / DSM 7210 / GS-15): groEL (Q39ZP5)
- Geobacter sp. (strain M21): groEL (C6DY43)
- Geobacter sulfurreducens (strain ATCC 51573 / DSM 12127 / PCA): groEL (Q747C7)
- Geotalea daltonii (strain DSM 22248 / JCM 15807 / FRC-32) (Geobacter daltonii): groEL (B9LZ35)
- Geotalea uraniireducens (strain Rf4) (Geobacter uraniireducens): groEL (A5G9I2)
- Gillisella ampelina (strain ATCC BAA-846 / DSM 112012 / S4) (Agrobacterium vitis): groEL (B9K1Y8)
- Glaesserella parasuis serovar 5 (strain SH0165) (Haemophilus parasuis): groEL (B8F865)
- Gloeobacter violaceus (strain ATCC 29082 / PCC 7421): groEL1 (Q7MBC7), groEL2 (Q7MBB4)
- Gluconacetobacter diazotrophicus (strain ATCC 49037 / DSM 5601 / CCUG 37298 / CIP 103539 / LMG 7603 / PAl5): groEL1 (A9HK37), groEL2 (A9HPH6)
- Gluconobacter oxydans (strain 621H) (Gluconobacter suboxydans): groEL (Q5FPQ6)
- Gracilaria tenuistipitata var. liui (Red alga): groEL (Q6B911)
- Granulibacter bethesdensis (strain ATCC BAA-1260 / CGDNIH1): groEL (Q0BQ24)
- Guillardia theta (Cryptophyte) (Cryptomonas phi): groEL (O78419)
- Haemophilus ducreyi (strain 35000HP / ATCC 700724): groEL (P31294)
- Haemophilus influenzae (strain 86-028NP): groEL (Q4QN05)
- Haemophilus influenzae (strain ATCC 51907 / DSM 11121 / KW20 / Rd): groEL (P43733)
- Haemophilus influenzae (strain PittEE): groEL (A5U9V2)
- Haemophilus influenzae (strain PittGG): groEL (A5UH48)
- Hahella chejuensis (strain KCTC 2396): groEL (Q2SDG0)
- Halalkalibacterium halodurans (strain ATCC BAA-125 / DSM 18197 / FERM 7344 / JCM 9153 / C-125) (Bacillus halodurans): groEL (O50305)
- Halobacterium salinarum (strain ATCC 700922 / JCM 11081 / NRC-1) (Halobacterium halobium): thsA (Q9HN70), thsB (Q9HNI0)
- Haloferax volcanii (strain ATCC 29605 / DSM 3757 / JCM 8879 / NBRC 14742 / NCIMB 2012 / VKM B-1768 / DS2) (Halobacterium volcanii): cct1 (O30561), cct2 (O30560), cct3 (Q9HHA2)
- Halorhodospira halophila (strain DSM 244 / SL1) (Ectothiorhodospira halophila (strain DSM 244 / SL1)): groEL (A1WZJ2)
- Halothermothrix orenii (strain H 168 / OCM 544 / DSM 9562): groEL (B8D0Z4)
- Hamiltonella defensa subsp. Acyrthosiphon pisum (strain 5AT): groEL (C4K477)
- Helicobacter acinonychis (strain Sheeba): groEL (Q17VC6)
- Helicobacter hepaticus (strain ATCC 51449 / 3B1): groEL (Q7U317)
- Helicobacter pylori (strain ATCC 700392 / 26695) (Campylobacter pylori): groEL (P42383)
- Helicobacter pylori (strain DSM 105292 / G27): groEL (B5Z6D1)
- Helicobacter pylori (strain HPAG1): groEL (Q1CVE5)
- Helicobacter pylori (strain J99 / ATCC 700824) (Campylobacter pylori J99): groEL (Q9ZN50)
- Helicobacter pylori (strain P12): groEL (B6JPA7)
- Helicobacter pylori (strain Shi470): groEL (B2UW12)
- Heliobacterium modesticaldum (strain ATCC 51547 / Ice1): groEL (B0TCA0)
- Herminiimonas arsenicoxydans: groEL (A4G837)
- Herpetosiphon aurantiacus (strain ATCC 23779 / DSM 785 / 114-95): groEL (A9B6A4)
- Histophilus somni (strain 129Pt) (Haemophilus somnus): groEL (Q0I284)
- Histophilus somni (strain 2336) (Haemophilus somnus): groEL (B0USK6)
- Holospora obtusa: groEL (P94820)
- Homo sapiens (Human): HSPD1 (P10809)
- Hydrogenobaculum sp. (strain Y04AAS1): groEL (B4U8T6)
- Hydrogenovibrio crunogenus (strain DSM 25203 / XCL-2) (Thiomicrospira crunogena): groEL (Q31IT1)
- Hyphomonas neptunium (strain ATCC 15444): groEL (Q0C0T0)
- Idiomarina loihiensis (strain ATCC BAA-735 / DSM 15497 / L2-TR): groEL (Q5QVT4)
- Jannaschia sp. (strain CCS1): groEL (Q28LY7)
- Janthinobacterium sp. (strain Marseille) (Minibacterium massiliensis): groEL (A6T1E5)
- Karelsulcia muelleri (strain GWSS) (Sulcia muelleri): groEL (A8Z640)
- Kineococcus radiotolerans (strain ATCC BAA-149 / DSM 14245 / SRS30216): groEL1 (A6W5Y6), groEL2 (A6WE60)
- Klebsiella aerogenes (strain ATCC 13048 / DSM 30053 / CCUG 1429 / JCM 1235 / KCTC 2190 / NBRC 13534 / NCIMB 10102 / NCTC 10006 / CDC 819-56) (Enterobacter aerogenes): groEL (O66198)
- Klebsiella ornithinolytica (Raoultella ornithinolytica): groEL (O66214)
- Klebsiella oxytoca: groEL (O66210)
- Klebsiella planticola (Raoultella planticola): groEL (O66212)
- Klebsiella pneumoniae: groEL (O66026)
- Klebsiella pneumoniae subsp. pneumoniae (strain ATCC 700721 / MGH 78578): groEL (A6TH53)
- Klebsiella variicola (strain 342) (Klebsiella pneumoniae): groEL (B5Y368)
- Kluyvera intermedia (Enterobacter intermedius): groEL (O66192)
- Koribacter versatilis (strain Ellin345): groEL (Q1ISQ0)
- Lachnoclostridium phytofermentans (strain ATCC 700394 / DSM 18823 / ISDg) (Clostridium phytofermentans): groEL (A9KSJ1)
- Lachnospira eligens (strain ATCC 27750 / DSM 3376 / VPI C15-48 / C15-B4) (Eubacterium eligens): groEL (C4Z3R4)
- Lacticaseibacillus casei (strain BL23) (Lactobacillus casei): groEL (B3W9W7)
- Lacticaseibacillus paracasei (strain ATCC 334 / BCRC 17002 / CCUG 31169 / CIP 107868 / KCTC 3260 / NRRL B-441) (Lactobacillus paracasei): groEL (Q035Y9)
- Lacticaseibacillus zeae (Lactobacillus zeae): groEL (O32847)
- Lactiplantibacillus plantarum (strain ATCC BAA-793 / NCIMB 8826 / WCFS1) (Lactobacillus plantarum): groEL (Q88YM5)
- Lactobacillus acidophilus (strain ATCC 700396 / NCK56 / N2 / NCFM): groEL (Q93G07)
- Lactobacillus delbrueckii subsp. bulgaricus (strain ATCC 11842 / DSM 20081 / BCRC 10696 / JCM 1002 / NBRC 13953 / NCIMB 11778 / NCTC 12712 / WDCM 00102 / Lb 14): groEL (Q1G937)
- Lactobacillus delbrueckii subsp. bulgaricus (strain ATCC BAA-365 / Lb-18): groEL (Q048Y3)
- Lactobacillus gasseri (strain ATCC 33323 / DSM 20243 / BCRC 14619 / CIP 102991 / JCM 1131 / KCTC 3163 / NCIMB 11718 / NCTC 13722 / AM63): groEL (Q045Q8)
- Lactobacillus helveticus (Lactobacillus suntoryeus): groEL (O68324)
- Lactobacillus helveticus (strain DPC 4571): groEL (A8YTH8)
- Lactobacillus johnsonii (strain CNCM I-12250 / La1 / NCC 533): groEL (Q9KJ23)
- Lactococcus lactis subsp. cremoris (strain MG1363): groEL (Q9AEP7)
- Lactococcus lactis subsp. cremoris (strain SK11): groEL (Q031S8)
- Lactococcus lactis subsp. lactis (strain IL1403) (Streptococcus lactis): groEL (P37282)
- Latilactobacillus sakei subsp. sakei (strain 23K) (Lactobacillus sakei subsp. sakei): groEL (Q38YR7)
- Lawsonia intracellularis (strain PHE/MN1-00): groEL (Q1MQP8)
- Legionella jeonii: groEL (P26004)
- Legionella micdadei (Tatlockia micdadei): groEL (P26194)
- Legionella pneumophila: groEL (P69050)
- Legionella pneumophila (strain Corby): groEL (A5IGM1)
- Legionella pneumophila (strain Lens): groEL (Q5WYL2)
- Legionella pneumophila (strain Paris): groEL (Q5X762)
- Legionella pneumophila subsp. pneumophila (strain Philadelphia 1 / ATCC 33152 / DSM 7513): groEL (Q5ZXP3)
- Leifsonia xyli subsp. xyli (strain CTCB07): groEL (Q6ADK2)
- Lelliottia amnigena (Enterobacter amnigenus): groEL (O66196)
- Leptospira biflexa serovar Patoc (strain Patoc 1 / ATCC 23582 / Paris): groEL (B0SKU2)
- Leptospira biflexa serovar Patoc (strain Patoc 1 / Ames): groEL (B0SCC0)
- Leptospira borgpetersenii serovar Hardjo-bovis (strain JB197): groEL (Q04S01)
- Leptospira borgpetersenii serovar Hardjo-bovis (strain L550): groEL (Q052X9)
- Leptospira interrogans serogroup Icterohaemorrhagiae serovar Lai (strain 56601): groEL (P61439)
- Leptospira interrogans serogroup Icterohaemorrhagiae serovar copenhageni (strain Fiocruz L1-130): groEL (P61438)
- Leptothrix cholodnii (strain ATCC 51168 / LMG 8142 / SP-6) (Leptothrix discophora (strain SP-6)): groEL (B1XXY9)
- Leuconostoc mesenteroides subsp. mesenteroides (strain ATCC 8293 / DSM 20343 / BCRC 11652 / CCM 1803 / JCM 6124 / NCDO 523 / NBRC 100496 / NCIMB 8023 / NCTC 12954 / NRRL B-1118 / 37Y): groEL (Q03VC3)
- Levilactobacillus brevis (strain ATCC 367 / BCRC 12310 / CIP 105137 / JCM 1170 / LMG 11437 / NCIMB 947 / NCTC 947) (Lactobacillus brevis): groEL (Q03SQ9)
- Ligilactobacillus salivarius (strain UCC118) (Lactobacillus salivarius): groEL (Q1WSW0)
- Limosilactobacillus fermentum (strain NBRC 3956 / LMG 18251) (Lactobacillus fermentum): groEL (B2GAI0)
- Limosilactobacillus reuteri (strain DSM 20016) (Lactobacillus reuteri): groEL (A5VIE9)
- Limosilactobacillus reuteri subsp. reuteri (strain JCM 1112) (Lactobacillus reuteri): groEL (B2G5X7)
